Relations of Homo sapiens CDKL5 in HumanCyc, through Pathway Commons
These relations were computed from reaction records, so a cited paper may support only one of the underlying steps.

CDKL5 catalyses a step that follows the step catalysed by OGA [PMID 11788610].